One subsystem of Curated model of A. baumannii AYE (BioModels MODEL2406250007), a genome-scale metabolic model of Acinetobacter baumannii AYE: 1 reaction.

reaction | equation | compartment | EC | gene rule | PMID
Cytidine transport in via proton symport | Cytidine [extracellular space] + H+ [extracellular space] -> Cytidine [cytosol] + H+ [cytosol] | several | - | - | -

Subsystem: CYTD transport